MNXR130890: xanthine oxidase

Reaction: 2-Amino-7,9-dihydropurin-8-one arabinonucleoside (MNXM165673) + H2O2 (MNXM732620) = 2-Aminopurine arabinonucleoside (MNXM165861) + O2 (MNXM735438) + H2O (WATER)
Not balanced or not checked.
Compounds:
- 2-Amino-7,9-dihydropurin-8-one arabinonucleoside (MNXM165673; sabiorkM:27152)
- H2O2 (MNXM732620; chebi:16240), H2O2, charge 0, SMILES [H]OO[H]
- 2-Aminopurine arabinonucleoside (MNXM165861; sabiorkM:27153)
- O2 (MNXM735438; chebi:15379), O2, charge 0, SMILES O=O
- H2O (WATER; mnx:WATER), H2O, charge 0, SMILES [H]O[H]
EC numbers: 1.17.3.2 (xanthine oxidase)

The same reaction in each source database:
- SABIO-RK 11893: H2O + O2 + 2-Aminopurine arabinonucleoside = H2O2 + 2-Amino-7,9-dihydropurin-8-one arabinonucleoside
